Reaction: 2 NADH + 2 H+ + 2,5-Dichloro-4-oxohex-2-enedioate <-> 2 NAD+ + HCl + 2-Chloro-3-oxoadipate (SABIO-RK)